# Csnk2a2 (casein kinase 2, alpha prime polypeptide)

Organism: Mus musculus
Source: PhosphoSitePlus kinase-substrate dataset
Notation: residue and position, then seven residues on each side, with modifiable residues in lower case

Substrates (1):
- Fmr1 (fragile X messenger ribonucleoprotein 1): S499 NSEAsNAsETESDHR in FXMRP1_C_core (in vitro, human kinase)
